Reaction: PMF (MNXM01) [side 1] + dGDP (MNXM436) [side 1] = PMF (MNXM01) [side 2] + dGDP (MNXM436) [side 2]
Mass and charge balanced. Transport between compartments.
Compounds:
- PMF (MNXM01; mnx:PMF), H, charge 1, SMILES [H+]
- dGDP (MNXM436; chebi:58595), C10H12N5O10P2, charge -3, SMILES NC1=NC2=C(N=CN2[C@H]2C[C@H](O)[C@@H](COP(=O)([O-])OP(=O)([O-])[O-])O2)C(=O)N1

The same reaction in each source database:
- ModelSEED: H+ [outside] + dGDP [outside] = H+ [inside] + dGDP [inside]

Names: TRANS-RXNBWI-115572.ce.maizeexp.DGDP_DGDP

Source identifiers: ModelSEED rxn29861
MetaNetX MNXR179046
